Caption: The mechanistic target of the rapamycin (mTOR) pathway is a central regulator of cell growth and metabolism. A variety of upstream signals regulate mTOR activity, including growth factors and nutrients. Activation of receptor tyrosine kinases (RTKs) by growth factors activates the PI3K/AKT pathway as well as the RAS and MEK/ERK pathway, which promote mTORC1 activation. Chronic rapamycin treatment inhibits mTORC1 activity and in some cell types also mTORC2 activity. In telomerase-deficient mice with short telomeres, the G2 Terc−/− mice, the RAS and PI3K/AKT pathways are upregulated concomitantly with increased mTORC1 activity and increased levels of the mTORC1 downstream target pS6. The results shown here support a model in which hyperactivation of these metabolic-related pathways as the consequence of telomerase deficiency and short telomeres constitute a compensatory survival mechanism in response to the telomeric defects. In agreement with this, inhibition of the mTOR pathway by chronic rapamycin treatment or by genetic deletion of S6K1 is deleterious for telomerase-deficient mice.
Paper: The mTOR pathway is necessary for survival of mice with short telomeres. Iole Ferrara-Romeo, et al. Nat Commun. 2020;11:1168. PMC7054554, F8
Pathway figure: MTOR pathway is necessary for survival of mice with short telomeres
